Reaction: H(+) (MNXM1) + NADPH (MNXM738702) + S-formylglutathione (MNXM741595) = NADP(+) (MNXM5) + S-(hydroxymethyl)glutathione (MNXM726277)
Mass and charge balanced.

The same reaction in each source database:
- KEGG: S-(Hydroxymethyl)glutathione + NADP+ <=> S-Formylglutathione + NADPH + H+
- Rhea: S-(hydroxymethyl)glutathione + NADP(+) = S-formylglutathione + NADPH + H(+)
- SABIO-RK: NADP+ + S-(Hydroxymethyl)glutathione = H+ + NADPH + S-Formylglutathione
- ModelSEED: NADP + S-(Hydroxymethyl)glutathione = NADPH + H+ + S-Formylglutathione
- VMH: Nicotinamide adenine dinucleotide phosphate + S-(hydroxymethyl)glutathione(1-) => Nicotinamide adenine dinucleotide phosphate - reduced + h + S-formylglutathionate(1-)

Names: S-(hydroxymethyl)glutathione:NADP+ oxidoreductase; ADH3; FDH (incorrect); GD-FALDH; GS-FDH (incorrect); NAD- and glutathione-dependent formaldehyde dehydrogenase; NAD-dependent formaldehyde dehydrogenase; NAD-linked formaldehyde dehydrogenase (incorrect); R07140; S-(hydroxymethyl)glutathione dehydrogenase; S-(hydroxymethyl)glutathione:NAD+ oxidoreductase; chi-ADH; class III alcohol dehydrogenase; formaldehyde dehydrogenase (glutathione) (incorrect); formaldehyde dehydrogenase (incorrect); formic dehydrogenase (incorrect); glutathione-dependent formaldehyde dehydrogenase (incorrect); rxn1121_x; RXN-2962.m.chlamyexp.NADP_NADPH; alcohol dehydrogenase
EC numbers: 1.1.1.1 (alcohol dehydrogenase); 1.1.1.284 (S-(hydroxymethyl)glutathione dehydrogenase)
Source identifiers: KEGG R07140, Rhea 19981, SABIO-RK 8621, ModelSEED rxn04938, ModelSEED rxn32312, ModelSEED rxn38969, VMH SHMGTyOX
MetaNetX MNXR110840
